Pathway figure: Pathways activated by vGPCR that contribute to the activation of NF-AT
Paper: Human Herpesvirus 8-Encoded vGPCR Activates Nuclear Factor of Activated T Cells and Collaborates with Human Immunodeficiency Virus Type 1 Tat. Shibani Pati, et al. J Virol. 2003 May;77(10):5759-5773. PMC154031, F10

Caption: Schematic diagram of pathways activated by vGPCR that contribute to the activation of NF-AT. A model depicting the pathways activated by vGPCR that promote NF-AT activation is shown. GPCRs such as vGPCR activate calcium signaling through Gαq G proteins, which subsequently activate phospholipase C (PLC) and the downstream effectors diacylglycerol (DAG) and inositol triphosphate (IP-3). Inositol triphosphate mobilizes intracellular calcium, which activates the calcium/calmodulin-dependent phosphatase calcineurin. Calcineurin activates NF-AT, which leads to its nuclear translocation. PI3-K is also activated by vGPCR, which results in the activation of Akt and the inactivation of GSK-3 by phosphorylation. Since activated GSK-3 normally promotes the nuclear export of NF-AT, inactivation of GSK-3 by vGPCR blocks the nuclear export NF-AT. GSK-3 also affects NF-AT activity at the level of activation of AP-1 (dimers of fos and jun), a transcription partner of NF-AT. c-jun activity is normally inactivated by GSK-3 via phosphorylation, which is blocked by activation of the PI3-K pathway. Thus, GSK-3 represents a point of divergence of disparate signals that lead to activation of NF-AT by vGPCR. MAPK, mitogen-activated protein kinase.
